5-Fluorodihydrouracil (cpd16434) in ModelSEED biochemistry

formula C4H5FN2O2, charge 0, mass 132.0; SMILES O=C1NCC(F)C(=O)N1; InChIKey RAIRJKWTBBDDAR-UHFFFAOYSA-N

Synonyms: 5,6-Dihydro-5-fluorouracil

KEGG C16630; BiGG 56dh5flura

Formed in:
- NADPH + H+ + 5-FU => NADP + 5-Fluorodihydrouracil (rxn11754, EC 1.3.1.2)
Consumed in:
- H2O + 5-Fluorodihydrouracil <=> H+ + 2-Fluoro-3-ureidopropionic acid (rxn11755, EC 3.5.2.2)